Polypeptide chain elongation in Oceanobacillus iheyensis (strain DSM 14371 / CIP 107618 / JCM 11309 / KCTC 3954 / HTE831)

Class: Protein biosynthesis

Member: Elongation factor P, gene efp (OB1895), UniProt Q8EQ28
  Location: Cytoplasm
  Function: Involved in peptide bond synthesis. Stimulates efficient translation and peptide-bond synthesis on native or reconstituted 70S ribosomes in vitro. Probably functions indirectly by altering the affinity of the ribosome for aminoacyl-tRNA, thus increasing their reactivity as acceptors for peptidyl transferase.
  Evidence for the pathway: by sequence model
